D-galactose 6-phosphate degradation: steps and enzymes across species

Class: Carbohydrate metabolism. Curated in 52 organisms.

Sub-pathway: D-tagatose 6-phosphate from D-galactose 6-phosphate
Step 1 of 1:
- Galactose-6-phosphate isomerase subunit LacB (EC 5.3.1.26), 45 proteins: aldehydo-D-galactose 6-phosphate = keto-D-tagatose 6-phosphate
- Galactose-6-phosphate isomerase subunit LacA (EC 5.3.1.26), 39 proteins: aldehydo-D-galactose 6-phosphate = keto-D-tagatose 6-phosphate
- Galactose-6-phosphate isomerase subunit LacA 1 (EC 5.3.1.26), 7 proteins: aldehydo-D-galactose 6-phosphate = keto-D-tagatose 6-phosphate
- Galactose-6-phosphate isomerase subunit LacA 2 (EC 5.3.1.26), 7 proteins: aldehydo-D-galactose 6-phosphate = keto-D-tagatose 6-phosphate
- Galactose-6-phosphate isomerase subunit LacB 1 (EC 5.3.1.26), 7 proteins: aldehydo-D-galactose 6-phosphate = keto-D-tagatose 6-phosphate
- Galactose-6-phosphate isomerase subunit LacB 2 (EC 5.3.1.26), 7 proteins: aldehydo-D-galactose 6-phosphate = keto-D-tagatose 6-phosphate
